Acetylthiocholine
Torpedo marmorata, Comparative Toxicogenomics Database, MeSH D000122

Acetylthiocholine affects the activity of protein:
- ACHE (PMID 3075)

Interactions in context:
- ACHE protein results in increased hydrolysis of Acetylthiocholine (PMID 3075)
